EC 3.1.4.51: glucose-1-phospho-D-mannosylglycoprotein phosphodiesterase (BRENDA)

Protein in Rattus norvegicus: rat, Sprague-Dawley [Srisomsap 1989]
Natural substrates and products in Rattus norvegicus: 6-(D-glucose-1-phospho)-D-mannosylglycoprotein + H2O -> D-glucose alpha-1-phosphate + D-mannosylglycoprotein (important in the regulation of secretion, reaction accompanying regulated secretory release) [Srisomsap 1989]
Substrates and products in Rattus norvegicus: 6-(D-glucose-1-phospho)-D-mannosylglycoprotein + H2O -> D-glucose alpha-1-phosphate + D-mannosylglycoprotein [Srisomsap 1989]; enzyme is unable to remove alpha-glucose-1-phosphate from UDPglucose or glycosylphosphoryldolichol [Srisomsap 1989]
Inhibitors (-) in Rattus norvegicus: not effectively inhibited by castanospermine, 1-deoxynojirimycin, bromoconduritol, tartrate, fluoride, molybdate or beta-glycerophosphate [Srisomsap 1989]; PO43- (phosphate is able to even partially slow the degradation) [Srisomsap 1989]
Localisation in Rattus norvegicus: cytosol [Srisomsap 1989]
Source tissue in Rattus norvegicus: liver [Srisomsap 1989]
pH optimum in Rattus norvegicus: 7.5 [Srisomsap 1989]
pI in Rattus norvegicus: 2-3.2 (isoelectric focusing) [Srisomsap 1989]
Purification in Rattus norvegicus: partial [Srisomsap 1989]

References:
[Srisomsap 1989] Srisomsap, C.; Richardson, K.L.; Jay, J.C.; Marchase, R.B. An alpha-glucose-1-phosphate phosphodiesterase is present in rat liver cytosol (1989), J. Biol. Chem., 264, 20540-20546.